A drug group

## Class
  Cardiovascular agent
  DG01575  Calcium channel blocker
  DG01496  Calcium channel L type blocker
  DG01653  Antiarrhythmics
  DG03231  Antihypertensive
  Metabolizing enzyme substrate
  DG01633  CYP3A/CYP3A4 substrate
  DG02913  CYP3A4 substrate

This drug group is Diltiazem.
KEGG drug group DG00331

## Members
  D07845  Diltiazem (INN)
  D00616  Diltiazem hydrochloride (JP19/USP)  <JP/US>
  D03830  Diltiazem malate (USAN)

## Comment
  ATC code: C05AE03 C08DB01
